Organism: Staphylococcus haemolyticus (strain JCSC1435)

Sub-pathway: AMP from adenine
Step 1 of 1: Adenine phosphoribosyltransferase, gene apt (SH1286), UniProt Q4L6Y0, EC 2.4.2.7
  AMP + diphosphate = 5-phospho-alpha-D-ribose 1-diphosphate + adenine [RHEA:16609]
  Location: Cytoplasm
  Evidence for the pathway: by sequence model

Pathway: AMP biosynthesis via salvage pathway (purine metabolism) in Staphylococcus haemolyticus (strain JCSC1435).
